EC 2.1.1.210: demethylspheroidene O-methyltransferase

Reaction catalysed:
- demethylspheroidene + S-adenosyl-L-methionine = spheroidene + S-adenosyl-L-homocysteine + H(+)
Other names: 1-HO-carotenoid methylase; 1-hydroxycarotenoid methylase; 1-hydroxycarotenoid O-methylase
Comments:
- In Rhodopseudomonas capsulata and Rubrivivax gelatinosus the enzyme is involved in biosynthesis of spheroidene.
- In Rubrivivax gelatinosus the enzyme also catalyzes the methylation of demethylspirilloxanthin to spirilloxanthin and the methylation of 3,4-didehydrorhodopin to anhydrorhodovibrin.
Class: Transferases (EC 2.-.-.-) > Transferring one-carbon groups (EC 2.1.-.-) > Methyltransferases (EC 2.1.1.-)
Rhea reactions: demethylspheroidene + S-adenosyl-L-methionine = spheroidene + S-adenosyl-L-homocysteine + H(+) (RHEA:30903)
Pathways recorded on its proteins:
- Carotenoid biosynthesis; spheroidene biosynthesis (3)

Swiss-Prot proteins (3 in 3 organisms):
- Cereibacter sphaeroides (strain ATCC 17023 / DSM 158 / JCM 6121 / CCUG 31486 / LMG 2827 / NBRC 12203 / NCIMB 8253 / ATH 2.4.1.) (Rhodobacter sphaeroides): crtF (P54906)
- Rhodobacter capsulatus (Rhodopseudomonas capsulata): crtF (P0CY89)
- Rhodobacter capsulatus (strain ATCC BAA-309 / NBRC 16581 / SB1003): crtF (D5AP78)
